Biosynthesis of alkaloids derived from histidine and purine
KEGG reference pathway map01065
Class: Pathway map

Compounds:
- AMP (C00020)
- Pyruvate (C00022)
- Acetyl-CoA (C00024)
- 2-Oxoglutarate (C00026)
- Oxaloacetate (C00036)
- Succinate (C00042)
- D-Fructose 6-phosphate (C00085)
- Succinyl-CoA (C00091)
- D-Glyceraldehyde 3-phosphate (C00118)
- 5-Phospho-alpha-D-ribose 1-diphosphate (C00119)
- Fumarate (C00122)
- L-Leucine (C00123)
- IMP (C00130)
- L-Histidine (C00135)
- GMP (C00144)
- (S)-Malate (C00149)
- Citrate (C00158)
- 3-Phospho-D-glycerate (C00197)
- alpha-D-Glucose (C00267)
- Isocitrate (C00311)
- Xanthine (C00385)
- Histamine (C00388)
- cis-Aconitate (C00417)
- Xanthosine 5'-phosphate (C00655)
- alpha-D-Glucose 6-phosphate (C00668)
- Xanthosine (C01762)
- D-erythro-1-(Imidazol-4-yl)glycerol 3-phosphate (C04666)
- 1-(5'-Phosphoribosyl)-5-amino-4-imidazolecarboxamide (C04677)
- 1-(5'-Phosphoribosyl)-5-formamido-4-imidazolecarboxamide (C04734)
- Theophylline (C07130)
- Pilocarpine (C07474)
- Theobromine (C07480)
- Caffeine (C07481)
- 3-Methylbutanoic acid (C08262)
- Dolichotheline (C16696)

Related pathways:
- Glycolysis / Gluconeogenesis (map00010)
- Citrate cycle (TCA cycle) (map00020)
- Pentose phosphate pathway (map00030)
- Purine metabolism (map00230)
- Caffeine metabolism (map00232)
- Histidine metabolism (map00340)
